# agouti
Type: peptide

Targets:
MC1 receptor [Mc1r] (antagonist, inverse agonist; pKd 8.6; mouse; PMID 7935841, 9454589)
MC3 receptor [Mc3r] (antagonist, inverse agonist; pIC50 6.7; mouse; PMID 9454589)
MC4 receptor [Mc4r] (antagonist, inverse agonist; pKd 7.3; mouse; PMID 9454589)
MC5 receptor [Mc5r] (antagonist, inverse agonist; pKd 4.9; mouse; PMID 9454589)